dolichyl-diphosphooligosaccharide---protein glycosyltransferase
KEGG ortholog K07151
Symbol: STT3
EC: 2.4.99.18

Reactions catalysed
  Dolichyl diphosphooligosaccharide + Protein asparagine <=> Dolichyl diphosphate + Glycoprotein with the oligosaccharide chain attached by N-glycosyl linkage to protein L-asparagine (R04216)
  Protein asparagine + G00008 <=> Dolichyl diphosphate + G00009 (R05976)

Pathways
  N-Glycan biosynthesis (map00510)
  Various types of N-glycan biosynthesis (map00513)
  Metabolic pathways (map01100)
  Protein processing in endoplasmic reticulum (map04141)

Modules
  N-glycosylation by oligosaccharyltransferase (M00072)

Diseases
  Congenital disorders of glycosylation type I (H00118)

Functional classification
  KEGG Orthology (KO) > Brite Hierarchies > Protein families: metabolism > Glycosyltransferases
  Enzymes > 2. Transferases > 2.4  Glycosyltransferases > 2.4.99  Transferring other glycosyl groups > 2.4.99.18  dolichyl-diphosphooligosaccharide---protein glycotransferase
  Glycosyltransferases > N-Glycan biosynthesis > N-linked oligosaccharide
  Glycosyltransferase reactions [br08203.html] > N-Acetylglucosaminyltransferase reactions

Genes in model organisms
  Homo sapiens (human): STT3B, STT3A
  Mus musculus (house mouse): Stt3a, Stt3b
  Drosophila melanogaster (fruit fly): Stt3A, Stt3B
  Caenorhabditis elegans (nematode): stt-3
  Saccharomyces cerevisiae (budding yeast): STT3
  Arabidopsis thaliana (thale cress): STT3B, STT3A
  Rattus norvegicus (rat): Stt3b, Stt3a
  Danio rerio (zebrafish): stt3a, stt3b
  Schizosaccharomyces pombe (fission yeast): stt3
  Oryza sativa japonica (Japanese rice): OsJ_16609, OsJ_19234

Cross-references
  COG: COG1287
  GO: 0004579 0008250
  TC: 9.B.142.3
  CAZy: GT66

References
  Kelleher DJ et al. Oligosaccharyltransferase isoforms that contain different catalytic STT3 subunits have distinct enzymatic properties. Mol Cell 12:101-11 (2003) doi:10.1016/S1097-2765(03)00243-0
